perfluorooctane sulfonic acid (part 11 of 39)
Mus musculus, Comparative Toxicogenomics Database, MeSH C076994

- [perfluorooctane sulfonic acid co-treated with Pectins] results in increased expression of DYNC2LI1 mRNA (PMID 36331819)
- [perfluorooctane sulfonic acid co-treated with Cellulose] results in increased expression of DYNLL1 mRNA (PMID 36331819)
- [perfluorooctane sulfonic acid co-treated with Pectins] results in increased expression of DYNLL1 mRNA (PMID 36331819)
- [perfluorooctane sulfonic acid co-treated with Cellulose] results in increased expression of DYNLT1A mRNA (PMID 36331819)
- [perfluorooctane sulfonic acid co-treated with Inulin] results in decreased expression of DYNLT1F mRNA (PMID 36331819)
- [perfluorooctane sulfonic acid co-treated with Cellulose] results in decreased expression of DYRK2 mRNA (PMID 36331819)
- [perfluorooctane sulfonic acid co-treated with Inulin] results in decreased expression of DYRK2 mRNA (PMID 36331819)
- [perfluorooctane sulfonic acid co-treated with Pectins] results in decreased expression of DYRK2 mRNA (PMID 36331819)
- [perfluorooctane sulfonic acid co-treated with Cellulose] results in decreased expression of DZIP1 mRNA (PMID 36331819)
- [perfluorooctane sulfonic acid co-treated with Cellulose] results in increased expression of E2F1 mRNA (PMID 36331819)
- [perfluorooctane sulfonic acid co-treated with Inulin] results in increased expression of E2F1 mRNA (PMID 36331819)
- [perfluorooctane sulfonic acid co-treated with Pectins] results in increased expression of E2F1 mRNA (PMID 36331819)
- [perfluorooctane sulfonic acid co-treated with Cellulose] results in increased expression of E2F3 mRNA (PMID 36331819)
- [perfluorooctane sulfonic acid co-treated with Inulin] results in increased expression of E2F3 mRNA (PMID 36331819)
- [perfluorooctane sulfonic acid co-treated with Pectins] results in increased expression of E2F3 mRNA (PMID 36331819)
- [perfluorooctane sulfonic acid co-treated with Cellulose] results in decreased expression of E2F8 mRNA (PMID 36331819)
- [perfluorooctane sulfonic acid co-treated with Pectins] results in decreased expression of E4F1 mRNA (PMID 36331819)
- [perfluorooctane sulfonic acid co-treated with Cellulose] results in increased expression of EAF1 mRNA (PMID 36331819)
- [perfluorooctane sulfonic acid co-treated with Inulin] results in increased expression of EAF1 mRNA (PMID 36331819)
- [perfluorooctane sulfonic acid co-treated with Pectins] results in increased expression of EAF1 mRNA (PMID 36331819)
- [perfluorooctane sulfonic acid co-treated with Cellulose] results in increased expression of EARS2 mRNA (PMID 36331819)
- [perfluorooctane sulfonic acid co-treated with Inulin] results in increased expression of EARS2 mRNA (PMID 36331819)
- [perfluorooctane sulfonic acid co-treated with Pectins] results in increased expression of EARS2 mRNA (PMID 36331819)
- [perfluorooctane sulfonic acid co-treated with Pectins] results in increased expression of EBAG9 mRNA (PMID 36331819)
- [perfluorooctane sulfonic acid co-treated with Inulin] results in decreased expression of EBF1 mRNA (PMID 36331819)
- [perfluorooctane sulfonic acid co-treated with Cellulose] results in increased expression of EBNA1BP2 mRNA (PMID 36331819)
- [perfluorooctane sulfonic acid co-treated with Cellulose] results in decreased expression of EBP mRNA (PMID 36331819)
- [perfluorooctane sulfonic acid co-treated with Cellulose] results in increased expression of EBPL mRNA (PMID 36331819)
- [perfluorooctane sulfonic acid co-treated with Inulin] results in increased expression of EBPL mRNA (PMID 36331819)
- [perfluorooctane sulfonic acid co-treated with Pectins] results in increased expression of EBPL mRNA (PMID 36331819)
- [perfluorooctane sulfonic acid co-treated with Cellulose] results in decreased expression of ECE1 mRNA (PMID 36331819)
- [perfluorooctane sulfonic acid co-treated with Inulin] results in decreased expression of ECE1 mRNA (PMID 36331819)
- [perfluorooctane sulfonic acid co-treated with Pectins] results in decreased expression of ECE1 mRNA (PMID 36331819)
- [perfluorooctane sulfonic acid co-treated with Cellulose] results in increased expression of ECH1 mRNA (PMID 36331819)
- [perfluorooctane sulfonic acid co-treated with Inulin] results in increased expression of ECH1 mRNA (PMID 36331819)
- [perfluorooctane sulfonic acid co-treated with Pectins] results in increased expression of ECH1 mRNA (PMID 36331819)
- PPARA protein promotes the reaction [perfluorooctane sulfonic acid results in increased expression of ECH1 mRNA] (PMID 20936131)
- [perfluorooctane sulfonic acid co-treated with Cellulose] results in increased expression of ECHDC3 mRNA (PMID 36331819)
- [perfluorooctane sulfonic acid co-treated with Inulin] results in increased expression of ECHDC3 mRNA (PMID 36331819)
- [perfluorooctane sulfonic acid co-treated with Pectins] results in increased expression of ECHDC3 mRNA (PMID 36331819)
- [perfluorooctane sulfonic acid co-treated with Cellulose] results in increased expression of ECI1 mRNA (PMID 36331819)
- [perfluorooctane sulfonic acid co-treated with Inulin] results in increased expression of ECI1 mRNA (PMID 36331819)
- [perfluorooctane sulfonic acid co-treated with Pectins] results in increased expression of ECI1 mRNA (PMID 36331819)
- [perfluorooctane sulfonic acid co-treated with Cellulose] results in increased expression of ECI2 mRNA (PMID 36331819)
- [perfluorooctane sulfonic acid co-treated with Inulin] results in decreased expression of ECM1 mRNA (PMID 36331819)
- [perfluorooctane sulfonic acid co-treated with Pectins] results in increased expression of ECPAS mRNA (PMID 36331819)
- [perfluorooctane sulfonic acid co-treated with Cellulose] results in increased expression of ECT2 mRNA (PMID 36331819)
- [perfluorooctane sulfonic acid co-treated with Inulin] results in decreased expression of EDC4 mRNA (PMID 36331819)
- [perfluorooctane sulfonic acid co-treated with Pectins] results in decreased expression of EDC4 mRNA (PMID 36331819)
- [perfluorooctane sulfonic acid co-treated with Cellulose] results in decreased expression of EDEM3 mRNA (PMID 36331819)
- [perfluorooctane sulfonic acid co-treated with Inulin] results in decreased expression of EDNRA mRNA (PMID 36331819)
- [perfluorooctane sulfonic acid co-treated with Inulin] results in decreased expression of EDNRB mRNA (PMID 36331819)
- [perfluorooctane sulfonic acid co-treated with Cellulose] results in decreased expression of EDRF1 mRNA (PMID 36331819)
- [perfluorooctane sulfonic acid co-treated with Inulin] results in decreased expression of EDRF1 mRNA (PMID 36331819)
- [perfluorooctane sulfonic acid co-treated with Pectins] results in decreased expression of EDRF1 mRNA (PMID 36331819)
- [perfluorooctane sulfonic acid co-treated with Cellulose] results in decreased expression of EEA1 mRNA (PMID 36331819)
- [perfluorooctane sulfonic acid co-treated with Pectins] results in decreased expression of EED mRNA (PMID 36331819)
- [perfluorooctane sulfonic acid co-treated with Cellulose] results in increased expression of EEF1AKMT1 mRNA (PMID 36331819)
- [perfluorooctane sulfonic acid co-treated with Cellulose] results in increased expression of EEF1B2 mRNA (PMID 36331819)
- [perfluorooctane sulfonic acid co-treated with Inulin] results in increased expression of EEF1B2 mRNA (PMID 36331819)
- [perfluorooctane sulfonic acid co-treated with Cellulose] results in increased expression of EEF1D mRNA (PMID 36331819)
- [perfluorooctane sulfonic acid co-treated with Cellulose] results in decreased expression of EEF2 mRNA (PMID 36331819)
- [perfluorooctane sulfonic acid co-treated with Cellulose] results in increased expression of EEF2KMT mRNA (PMID 36331819)
- [perfluorooctane sulfonic acid co-treated with Inulin] results in increased expression of EEF2KMT mRNA (PMID 36331819)
- [perfluorooctane sulfonic acid co-treated with Pectins] results in increased expression of EEF2KMT mRNA (PMID 36331819)
- [perfluorooctane sulfonic acid co-treated with Cellulose] results in increased expression of EEFSEC mRNA (PMID 36331819)
- [perfluorooctane sulfonic acid co-treated with Cellulose] results in increased expression of EEPD1 mRNA (PMID 36331819)
- [perfluorooctane sulfonic acid co-treated with Inulin] results in increased expression of EEPD1 mRNA (PMID 36331819)
- [perfluorooctane sulfonic acid co-treated with Pectins] results in increased expression of EEPD1 mRNA (PMID 36331819)
- [perfluorooctane sulfonic acid co-treated with Cellulose] results in decreased expression of EFCAB14 mRNA (PMID 36331819)
- [perfluorooctane sulfonic acid co-treated with Inulin] results in decreased expression of EFCAB14 mRNA (PMID 36331819)
- [perfluorooctane sulfonic acid co-treated with Cellulose] results in decreased expression of EFCAB2 mRNA (PMID 36331819)
- [perfluorooctane sulfonic acid co-treated with Cellulose] results in increased expression of EFHD2 mRNA (PMID 36331819)
- [perfluorooctane sulfonic acid co-treated with Pectins] results in decreased expression of EFNA1 mRNA (PMID 36331819)
- [perfluorooctane sulfonic acid co-treated with Cellulose] results in decreased expression of EFNA2 mRNA (PMID 36331819)
- [perfluorooctane sulfonic acid co-treated with Cellulose] results in decreased expression of EFR3A mRNA (PMID 36331819)
- [perfluorooctane sulfonic acid co-treated with Cellulose] results in increased expression of EGFEM1 mRNA (PMID 36331819)
- [perfluorooctane sulfonic acid co-treated with Cellulose] results in decreased expression of EGFR mRNA (PMID 36331819)
- [perfluorooctane sulfonic acid co-treated with Inulin] results in decreased expression of EGFR mRNA (PMID 36331819)
- [perfluorooctane sulfonic acid co-treated with Pectins] results in decreased expression of EGFR mRNA (PMID 36331819)
- [perfluorooctane sulfonic acid co-treated with Cellulose] results in decreased expression of EGLN1 mRNA (PMID 36331819)
- [perfluorooctane sulfonic acid co-treated with Inulin] results in decreased expression of EGLN1 mRNA (PMID 36331819)
- [perfluorooctane sulfonic acid co-treated with Cellulose] results in increased expression of EGLN3 mRNA (PMID 36331819)
- [perfluorooctane sulfonic acid co-treated with Cellulose] results in decreased expression of EGR1 mRNA (PMID 36331819)
- [perfluorooctane sulfonic acid co-treated with Inulin] results in decreased expression of EGR1 mRNA (PMID 36331819)
- [perfluorooctane sulfonic acid co-treated with Pectins] results in decreased expression of EGR1 mRNA (PMID 36331819)
- [perfluorooctane sulfonic acid co-treated with Cellulose] results in increased expression of EHD1 mRNA (PMID 36331819)
- [perfluorooctane sulfonic acid co-treated with Cellulose] results in decreased expression of EHD3 mRNA (PMID 36331819)
- [perfluorooctane sulfonic acid co-treated with Cellulose] results in increased expression of EHD4 mRNA (PMID 36331819)
- [perfluorooctane sulfonic acid co-treated with Inulin] results in decreased expression of EHF mRNA (PMID 36331819)
- [Dietary Fats co-treated with perfluorooctane sulfonic acid] results in increased expression of EHHADH mRNA (PMID 32979393)
- [Dietary Fats co-treated with perfluorooctane sulfonic acid] results in increased expression of EHHADH protein (PMID 32979393)
- [perfluorooctane sulfonic acid co-treated with Cellulose] results in increased expression of EHHADH mRNA (PMID 36331819)
- [perfluorooctane sulfonic acid co-treated with Dietary Fats co-treated with Dietary Carbohydrates] results in increased expression of EHHADH mRNA (PMID 32991729)
- [perfluorooctane sulfonic acid co-treated with Dietary Fats co-treated with Dietary Carbohydrates] results in increased expression of EHHADH protein (PMID 32991729)
- PPARA protein promotes the reaction [perfluorooctane sulfonic acid results in increased expression of EHHADH mRNA] (PMID 20936131)
- [perfluorooctane sulfonic acid co-treated with Pectins] results in decreased expression of EHMT1 mRNA (PMID 36331819)
- [perfluorooctane sulfonic acid co-treated with Cellulose] results in decreased expression of EI24 mRNA (PMID 36331819)
- [perfluorooctane sulfonic acid co-treated with Inulin] results in decreased expression of EI24 mRNA (PMID 36331819)
- [perfluorooctane sulfonic acid co-treated with Inulin] results in decreased expression of EID1 mRNA (PMID 36331819)
- [perfluorooctane sulfonic acid co-treated with Cellulose] results in increased expression of EID2 mRNA (PMID 36331819)
- [perfluorooctane sulfonic acid co-treated with Cellulose] results in decreased expression of EID2B mRNA (PMID 36331819)
- [perfluorooctane sulfonic acid co-treated with Cellulose] results in decreased expression of EIF2AK2 mRNA (PMID 36331819)
- [perfluorooctane sulfonic acid co-treated with Inulin] results in increased expression of EIF2B1 mRNA (PMID 36331819)
- [perfluorooctane sulfonic acid co-treated with Cellulose] results in increased expression of EIF2B3 mRNA (PMID 36331819)
- [perfluorooctane sulfonic acid co-treated with Inulin] results in increased expression of EIF2B3 mRNA (PMID 36331819)
- [perfluorooctane sulfonic acid co-treated with Inulin] results in decreased expression of EIF2B5 mRNA (PMID 36331819)
- [perfluorooctane sulfonic acid co-treated with Cellulose] results in increased expression of EIF2D mRNA (PMID 36331819)
- [perfluorooctane sulfonic acid co-treated with Cellulose] results in decreased expression of EIF2S3X mRNA (PMID 36331819)
- [perfluorooctane sulfonic acid co-treated with Cellulose] results in increased expression of EIF3E mRNA (PMID 36331819)
- [perfluorooctane sulfonic acid co-treated with Inulin] results in increased expression of EIF3E mRNA (PMID 36331819)
- [perfluorooctane sulfonic acid co-treated with Pectins] results in increased expression of EIF3E mRNA (PMID 36331819)
- [perfluorooctane sulfonic acid co-treated with Cellulose] results in increased expression of EIF3F mRNA (PMID 36331819)
- [perfluorooctane sulfonic acid co-treated with Cellulose] results in increased expression of EIF3H mRNA (PMID 36331819)
- [perfluorooctane sulfonic acid co-treated with Pectins] results in increased expression of EIF3H mRNA (PMID 36331819)
- [perfluorooctane sulfonic acid co-treated with Cellulose] results in increased expression of EIF3M mRNA (PMID 36331819)
- [perfluorooctane sulfonic acid co-treated with Cellulose] results in increased expression of EIF4A1 mRNA (PMID 36331819)
- [perfluorooctane sulfonic acid co-treated with Cellulose] results in increased expression of EIF4A2 mRNA (PMID 36331819)
- [perfluorooctane sulfonic acid co-treated with Inulin] results in increased expression of EIF4A2 mRNA (PMID 36331819)
- [perfluorooctane sulfonic acid co-treated with Pectins] results in increased expression of EIF4A2 mRNA (PMID 36331819)
- [perfluorooctane sulfonic acid co-treated with Cellulose] results in decreased expression of EIF4B mRNA (PMID 36331819)
- [perfluorooctane sulfonic acid co-treated with Cellulose] results in increased expression of EIF4E3 mRNA (PMID 36331819)
- [perfluorooctane sulfonic acid co-treated with Pectins] results in increased expression of EIF4E3 mRNA (PMID 36331819)
- [perfluorooctane sulfonic acid co-treated with Cellulose] results in increased expression of EIF4EBP1 mRNA (PMID 36331819)
- [perfluorooctane sulfonic acid co-treated with Inulin] results in increased expression of EIF4EBP1 mRNA (PMID 36331819)
- [perfluorooctane sulfonic acid co-treated with Pectins] results in increased expression of EIF4EBP1 mRNA (PMID 36331819)
- [perfluorooctane sulfonic acid co-treated with Cellulose] results in decreased expression of EIF4EBP2 mRNA (PMID 36331819)
- [perfluorooctane sulfonic acid co-treated with Cellulose] results in decreased expression of EIF4G1 mRNA (PMID 36331819)
- [perfluorooctane sulfonic acid co-treated with Inulin] results in decreased expression of EIF4G1 mRNA (PMID 36331819)
- [perfluorooctane sulfonic acid co-treated with Pectins] results in decreased expression of EIF4G1 mRNA (PMID 36331819)
- [perfluorooctane sulfonic acid co-treated with Cellulose] results in decreased expression of EIF4G2 mRNA (PMID 36331819)
- [perfluorooctane sulfonic acid co-treated with Cellulose] results in decreased expression of EIF4H mRNA (PMID 36331819)
- [perfluorooctane sulfonic acid co-treated with Pectins] results in decreased expression of EIF4H mRNA (PMID 36331819)
- [perfluorooctane sulfonic acid co-treated with Cellulose] results in decreased expression of EIF5 mRNA (PMID 36331819)
- [perfluorooctane sulfonic acid co-treated with Cellulose] results in increased expression of EIF5A mRNA (PMID 36331819)
- [perfluorooctane sulfonic acid co-treated with Cellulose] results in decreased expression of ELF2 mRNA (PMID 36331819)
- [perfluorooctane sulfonic acid co-treated with Pectins] results in decreased expression of ELF2 mRNA (PMID 36331819)
- [perfluorooctane sulfonic acid co-treated with Inulin] results in decreased expression of ELF3 mRNA (PMID 36331819)
- [perfluorooctane sulfonic acid co-treated with Cellulose] results in increased expression of ELFN1 mRNA (PMID 36331819)
- [perfluorooctane sulfonic acid co-treated with Cellulose] results in decreased expression of ELL2 mRNA (PMID 36331819)
- [perfluorooctane sulfonic acid co-treated with Inulin] results in decreased expression of ELL2 mRNA (PMID 36331819)
- [perfluorooctane sulfonic acid co-treated with Inulin] results in decreased expression of ELMO2 mRNA (PMID 36331819)
- [perfluorooctane sulfonic acid co-treated with Pectins] results in decreased expression of ELMO2 mRNA (PMID 36331819)
- [perfluorooctane sulfonic acid co-treated with Pectins] results in decreased expression of ELMO3 mRNA (PMID 36331819)
- [perfluorooctane sulfonic acid co-treated with Cellulose] results in decreased expression of ELMOD2 mRNA (PMID 36331819)
- [perfluorooctane sulfonic acid co-treated with Inulin] results in decreased expression of ELN mRNA (PMID 36331819)
- [perfluorooctane sulfonic acid co-treated with Pectins] results in decreased expression of ELOA mRNA (PMID 36331819)
- [perfluorooctane sulfonic acid co-treated with Cellulose] results in increased expression of ELOVL1 mRNA (PMID 36331819)
- [perfluorooctane sulfonic acid co-treated with Pectins] results in increased expression of ELOVL1 mRNA (PMID 36331819)
- [perfluorooctane sulfonic acid co-treated with Cellulose] results in decreased expression of ELOVL2 mRNA (PMID 36331819)
- [perfluorooctane sulfonic acid co-treated with Inulin] results in decreased expression of ELOVL2 mRNA (PMID 36331819)
- [perfluorooctane sulfonic acid co-treated with Pectins] results in decreased expression of ELOVL2 mRNA (PMID 36331819)
- [perfluorooctane sulfonic acid co-treated with Cellulose] results in decreased expression of ELOVL3 mRNA (PMID 36331819)
- [perfluorooctane sulfonic acid co-treated with Pectins] results in decreased expression of ELOVL3 mRNA (PMID 36331819)
- [perfluorooctane sulfonic acid co-treated with Cellulose] results in decreased expression of ELOVL5 mRNA (PMID 36331819)
- [perfluorooctane sulfonic acid co-treated with Inulin] results in decreased expression of ELOVL5 mRNA (PMID 36331819)
- [perfluorooctane sulfonic acid co-treated with Inulin] results in increased expression of ELOVL6 mRNA (PMID 36331819)
- [perfluorooctane sulfonic acid co-treated with Pectins] results in increased expression of ELOVL6 mRNA (PMID 36331819)
- [perfluorooctane sulfonic acid co-treated with Cellulose] results in increased expression of ELOVL7 mRNA (PMID 36331819)
- [perfluorooctane sulfonic acid co-treated with Inulin] results in decreased expression of ELOVL7 mRNA (PMID 36331819)
- [perfluorooctane sulfonic acid co-treated with Cellulose] results in increased expression of ELP2 mRNA (PMID 36331819)
- [perfluorooctane sulfonic acid co-treated with Cellulose] results in increased expression of EMC1 mRNA (PMID 36331819)
- [perfluorooctane sulfonic acid co-treated with Inulin] results in increased expression of EMC1 mRNA (PMID 36331819)
- [perfluorooctane sulfonic acid co-treated with Cellulose] results in decreased expression of EMC10 mRNA (PMID 36331819)
- [perfluorooctane sulfonic acid co-treated with Pectins] results in decreased expression of EMC10 mRNA (PMID 36331819)
- [perfluorooctane sulfonic acid co-treated with Pectins] results in increased expression of EMC2 mRNA (PMID 36331819)
- [perfluorooctane sulfonic acid co-treated with Cellulose] results in increased expression of EMC8 mRNA (PMID 36331819)
- [perfluorooctane sulfonic acid co-treated with Inulin] results in increased expression of EMC8 mRNA (PMID 36331819)
- [perfluorooctane sulfonic acid co-treated with Pectins] results in increased expression of EMC8 mRNA (PMID 36331819)
- [perfluorooctane sulfonic acid co-treated with Cellulose] results in increased expression of EMC9 mRNA (PMID 36331819)
- [perfluorooctane sulfonic acid co-treated with Inulin] results in increased expression of EMC9 mRNA (PMID 36331819)
- [perfluorooctane sulfonic acid co-treated with Pectins] results in increased expression of EMC9 mRNA (PMID 36331819)
- [perfluorooctane sulfonic acid co-treated with Cellulose] results in decreased expression of EMD mRNA (PMID 36331819)
- [perfluorooctane sulfonic acid co-treated with Inulin] results in decreased expression of EMD mRNA (PMID 36331819)
- [perfluorooctane sulfonic acid co-treated with Cellulose] results in decreased expression of EMILIN2 mRNA (PMID 36331819)
- [perfluorooctane sulfonic acid co-treated with Pectins] results in decreased expression of EML2 mRNA (PMID 36331819)
- [perfluorooctane sulfonic acid co-treated with Cellulose] results in decreased expression of EML3 mRNA (PMID 36331819)
- [perfluorooctane sulfonic acid co-treated with Pectins] results in decreased expression of EML3 mRNA (PMID 36331819)
- [perfluorooctane sulfonic acid co-treated with Pectins] results in decreased expression of EML4 mRNA (PMID 36331819)
- [perfluorooctane sulfonic acid co-treated with Cellulose] results in increased expression of EMP1 mRNA (PMID 36331819)
- [perfluorooctane sulfonic acid co-treated with Inulin] results in decreased expression of EMP1 mRNA (PMID 36331819)
- [perfluorooctane sulfonic acid co-treated with Inulin] results in decreased expression of EMP2 mRNA (PMID 36331819)
- [perfluorooctane sulfonic acid co-treated with Inulin] results in decreased expression of ENAH mRNA (PMID 36331819)
- [perfluorooctane sulfonic acid co-treated with Cellulose] results in increased expression of ENDOG mRNA (PMID 36331819)
- [perfluorooctane sulfonic acid co-treated with Pectins] results in increased expression of ENDOG mRNA (PMID 36331819)
- [perfluorooctane sulfonic acid co-treated with Pectins] results in increased expression of ENDOV mRNA (PMID 36331819)
- [perfluorooctane sulfonic acid co-treated with Cellulose] results in increased expression of ENG mRNA (PMID 36331819)
- [perfluorooctane sulfonic acid co-treated with Cellulose] results in increased expression of ENGASE mRNA (PMID 36331819)
- [perfluorooctane sulfonic acid co-treated with Inulin] results in increased expression of ENGASE mRNA (PMID 36331819)
- [perfluorooctane sulfonic acid co-treated with Cellulose] results in decreased expression of ENHO mRNA (PMID 36331819)
- [perfluorooctane sulfonic acid co-treated with Inulin] results in decreased expression of ENHO mRNA (PMID 36331819)
- [perfluorooctane sulfonic acid co-treated with Pectins] results in decreased expression of ENHO mRNA (PMID 36331819)
- [perfluorooctane sulfonic acid co-treated with Inulin] results in decreased expression of ENO1 mRNA (PMID 36331819)
- [perfluorooctane sulfonic acid co-treated with Tretinoin] results in decreased expression of ENO2 mRNA (PMID 23948355)
- [perfluorooctane sulfonic acid co-treated with Cellulose] results in increased expression of ENOPH1 mRNA (PMID 36331819)
- [perfluorooctane sulfonic acid co-treated with Inulin] results in decreased expression of ENOX2 mRNA (PMID 36331819)
- [perfluorooctane sulfonic acid co-treated with Cellulose] results in decreased expression of ENPEP mRNA (PMID 36331819)
- [perfluorooctane sulfonic acid co-treated with Inulin] results in decreased expression of ENPEP mRNA (PMID 36331819)
- [perfluorooctanoic acid co-treated with perfluorooctane sulfonic acid co-treated with perfluoro-n-nonanoic acid co-treated with perfluorohexanesulfonic acid co-treated with ammonium 2,3,3,3-tetrafluoro-2-(heptafluoropropoxy)-propanoate] results in decreased expression of ENPEP mRNA (PMID 36270329)
- [perfluorooctane sulfonic acid co-treated with Cellulose] results in decreased expression of ENPP1 mRNA (PMID 36331819)
- [perfluorooctane sulfonic acid co-treated with Inulin] results in decreased expression of ENPP1 mRNA (PMID 36331819)
- [perfluorooctane sulfonic acid co-treated with Pectins] results in decreased expression of ENPP1 mRNA (PMID 36331819)
- [perfluorooctane sulfonic acid co-treated with Cellulose] results in decreased expression of ENPP2 mRNA (PMID 36331819)
- [perfluorooctane sulfonic acid co-treated with Cellulose] results in decreased expression of ENPP4 mRNA (PMID 36331819)
- [perfluorooctane sulfonic acid co-treated with Inulin] results in decreased expression of ENPP4 mRNA (PMID 36331819)
- [perfluorooctane sulfonic acid co-treated with Pectins] results in decreased expression of ENPP4 mRNA (PMID 36331819)
- [perfluorooctane sulfonic acid co-treated with Cellulose] results in decreased expression of ENPP6 mRNA (PMID 36331819)
- [perfluorooctane sulfonic acid co-treated with Cellulose] results in increased expression of ENTPD2 mRNA (PMID 36331819)
- [perfluorooctane sulfonic acid co-treated with Pectins] results in increased expression of ENTPD2 mRNA (PMID 36331819)
- [perfluorooctane sulfonic acid co-treated with Cellulose] results in increased expression of ENTPD5 mRNA (PMID 36331819)
- [perfluorooctane sulfonic acid co-treated with Inulin] results in increased expression of ENTPD5 mRNA (PMID 36331819)
- [perfluorooctane sulfonic acid co-treated with Pectins] results in increased expression of ENTPD5 mRNA (PMID 36331819)
- [perfluorooctane sulfonic acid co-treated with Cellulose] results in decreased expression of ENTPD8 mRNA (PMID 36331819)
- [perfluorooctane sulfonic acid co-treated with Inulin] results in decreased expression of ENTPD8 mRNA (PMID 36331819)
- [perfluorooctane sulfonic acid co-treated with Pectins] results in decreased expression of ENTPD8 mRNA (PMID 36331819)
- [perfluorooctane sulfonic acid co-treated with Cellulose] results in decreased expression of EP400 mRNA (PMID 36331819)
- [perfluorooctane sulfonic acid co-treated with Pectins] results in decreased expression of EP400 mRNA (PMID 36331819)
- [perfluorooctane sulfonic acid co-treated with Cellulose] results in decreased expression of EPAS1 mRNA (PMID 36331819)
- [perfluorooctane sulfonic acid co-treated with Cellulose] results in decreased expression of EPB41 mRNA (PMID 36331819)
- [perfluorooctane sulfonic acid co-treated with Inulin] results in decreased expression of EPB41 mRNA (PMID 36331819)
- [perfluorooctane sulfonic acid co-treated with Cellulose] results in increased expression of EPB41L4AOS mRNA (PMID 36331819)
- [perfluorooctane sulfonic acid co-treated with Pectins] results in increased expression of EPB41L4AOS mRNA (PMID 36331819)
- [perfluorooctane sulfonic acid co-treated with Cellulose] results in decreased expression of EPB41L4B mRNA (PMID 36331819)
- [perfluorooctane sulfonic acid co-treated with Pectins] results in decreased expression of EPB41L4B mRNA (PMID 36331819)
- [perfluorooctane sulfonic acid co-treated with Inulin] results in decreased expression of EPCAM mRNA (PMID 36331819)
- [perfluorooctane sulfonic acid co-treated with Cellulose] results in decreased expression of EPHA2 mRNA (PMID 36331819)
- [perfluorooctane sulfonic acid co-treated with Inulin] results in decreased expression of EPHA2 mRNA (PMID 36331819)
- [perfluorooctane sulfonic acid co-treated with Pectins] results in decreased expression of EPHA2 mRNA (PMID 36331819)
- [perfluorooctane sulfonic acid co-treated with Cellulose] results in decreased expression of EPHA7 mRNA (PMID 36331819)
- [perfluorooctane sulfonic acid co-treated with Inulin] results in decreased expression of EPHB2 mRNA (PMID 36331819)
- [perfluorooctane sulfonic acid co-treated with Inulin] results in decreased expression of EPHB4 mRNA (PMID 36331819)
- [perfluorooctane sulfonic acid co-treated with Pectins] results in decreased expression of EPHB4 mRNA (PMID 36331819)
- [perfluorooctane sulfonic acid co-treated with Pectins] results in decreased expression of EPHB6 mRNA (PMID 36331819)
- [Dietary Fats co-treated with perfluorooctane sulfonic acid] results in increased expression of EPHX1 mRNA (PMID 32979393)
- [Dietary Fats co-treated with perfluorooctane sulfonic acid] results in increased expression of EPHX1 protein (PMID 32979393)
- [perfluorooctane sulfonic acid co-treated with Cellulose] results in increased expression of EPHX1 mRNA (PMID 36331819)
- [perfluorooctane sulfonic acid co-treated with Inulin] results in increased expression of EPHX1 mRNA (PMID 36331819)
- [perfluorooctane sulfonic acid co-treated with Pectins] results in increased expression of EPHX1 mRNA (PMID 36331819)
- [perfluorooctane sulfonic acid co-treated with Cellulose] results in decreased expression of EPM2A mRNA (PMID 36331819)
- [perfluorooctane sulfonic acid co-treated with Inulin] results in decreased expression of EPN3 mRNA (PMID 36331819)
